Module: C21-Steroid hormone biosynthesis, progesterone => cortisol/cortisone
KEGG module M00109
Class: Pathway modules > Lipid metabolism > Sterol biosynthesis

Reaction steps:
1) Progesterone => 17alpha-Hydroxyprogesterone. Progesterone + [Reduced NADPH---hemoprotein reductase] + Oxygen <=> 17alpha-Hydroxyprogesterone + [Oxidized NADPH---hemoprotein reductase] + H2O (R02211, EC 1.14.14.19); catalysed by steroid 17alpha-monooxygenase / 17alpha-hydroxyprogesterone deacetylase (CYP17A, K00512). Genes: human CYP17A1.
2) 17alpha-Hydroxyprogesterone => 11-Deoxycortisol. 17alpha-Hydroxyprogesterone + [Reduced NADPH---hemoprotein reductase] + Oxygen <=> 11-Deoxycortisol + [Oxidized NADPH---hemoprotein reductase] + H2O (R03326, EC 1.14.14.16); catalysed by steroid 21-monooxygenase (CYP21A, K00513). Genes: human CYP21A2.
3) 11-Deoxycortisol => Cortisol. 11-Deoxycortisol + 2 Reduced ferredoxin + Oxygen + 2 H+ <=> Cortisol + 2 Oxidized ferredoxin + H2O (R02843, EC 1.14.15.4); catalysed by steroid 11beta-monooxygenase (CYP11B1, K00497). Genes: human CYP11B1.
4) Cortisol => Cortisone. Cortisol + NAD+ <=> Cortisone + NADH + H+ (R02834, EC 1.1.1.-); catalysed by corticosteroid 11-beta-dehydrogenase isozyme 2 (HSD11B2, K00071). Genes: human HSD11B2. Alternatively: Cortisol + NADP+ <=> Cortisone + NADPH + H+ (R02836, EC 1.1.1.146); catalysed by corticosteroid 11-beta-dehydrogenase isozyme 1 (HSD11B1, K15680). Genes: human HSD11B1, HSD11B1L.

Required orthologs, block by block:
1) steroid 17alpha-monooxygenase / 17alpha-hydroxyprogesterone deacetylase (CYP17A, K00512)
2) steroid 21-monooxygenase (CYP21A, K00513)
3) steroid 11beta-monooxygenase (CYP11B1, K00497)
4) corticosteroid 11-beta-dehydrogenase isozyme 1 (HSD11B1, K15680) or corticosteroid 11-beta-dehydrogenase isozyme 2 (HSD11B2, K00071)

Logical definition:
K00512 K00513 K00497 (K15680,K00071)

Organisms with the complete set:
- 353 genomes: Animals 353
- Including Homo sapiens (human), Mus musculus (house mouse)

Pathways:
- Steroid hormone biosynthesis (map00140)
- Metabolic pathways (map01100)
